ClmM2, O-methyltransferase (MITE MITE0000075; uniprot UPI000249FC4F, genpept CCC55909.1)

Organism: Streptomyces sp. CS40
Cluster: collismycin A (MIBiG BGC0000973)
Cofactors: SAM

Reaction 1: methylation. O-methylation of collismycin D
  CSc1c(O)cc(-c2ccccn2)nc1/C=N/O => COc1cc(-c2ccccn2)nc(C=NO)c1SC (O-methylation of collismycin D, resulting in collismycin A)
  reaction SMARTS: [#6:1]-[#16:2]-[#6:3]1:[#6:15](-[#6:16]=[#7:17]-[#8:18]):[#7:14]:[#6:7](-[#6:8]2:[#7:13]:[#6:12]:[#6:11]:[#6:10]:[#6:9]:2):[#6:6]:[#6:4]:1-[#8:5]>>[#6:1]-[#16:2]-[#6:3]1:[#6:15](-[#6:16]=[#7:17]-[#8:18]):[#7:14]:[#6:7](-[#6:8]2:[#7:13]:[#6:12]:[#6:11]:[#6:10]:[#6:9]:2):[#6:6]:[#6:4]:1-[#8:5]-[#6]
  evidence: Inference from genomic data and chemical structure; doi:10.1016/j.chembiol.2012.01.014

References: doi:10.1016/j.chembiol.2012.01.014